Geranyl diphosphate <=> (R)-(+)-Citronellal
KEGG reaction R08399

Equation
Geranyl diphosphate <=> (R)-(+)-Citronellal

Compounds
Geranyl diphosphate (C00341, C10H20O7P2)
(R)-(+)-Citronellal (C09848, C10H18O)

Substrate-product pairs
Geranyl diphosphate / (R)-(+)-Citronellal (RC02167)

Pathways
Biosynthesis of secondary metabolites (map01110)

Comment
multi-step reaction
incomplete reaction
